Curated chemical-gene interactions, Comparative Toxicogenomics Database
Organism: Mus musculus

Interactions in context:
- the compound inhibits the reaction [Tetrachlorodibenzodioxin results in increased activity of AHR protein] (PMID 15364539)
- the compound inhibits the reaction [Tetrachlorodibenzodioxin results in increased localization of AHR protein] (PMID 10037446)
- the compound inhibits the reaction [Phenylephrine results in increased expression of CCN1 mRNA] (PMID 15117851)
- the compound inhibits the reaction [CYP1B1 protein results in increased metabolism of 9,10-Dimethyl-1,2-benzanthracene] (PMID 10037446)
- the compound inhibits the reaction [Tetrachlorodibenzodioxin results in increased expression of CYP1B1 mRNA] (PMID 10037446)
- the compound promotes the reaction [Tetradecanoylphorbol Acetate inhibits the reaction [Tetrachlorodibenzodioxin results in increased expression of CYP1B1 mRNA]] (PMID 10037446)
- the compound inhibits the reaction [perfluorooctane sulfonic acid results in increased expression of IL1B mRNA] (PMID 34006824)
- the compound inhibits the reaction [perfluorooctane sulfonic acid results in increased secretion of IL1B protein] (PMID 34006824)
- the compound inhibits the reaction [Ethanol results in increased expression of IL6 protein] (PMID 24300194)
- the compound inhibits the reaction [perfluorooctane sulfonic acid results in increased expression of IL6 mRNA] (PMID 34006824)
- the compound inhibits the reaction [perfluorooctane sulfonic acid results in increased secretion of IL6 protein] (PMID 34006824)
- the compound inhibits the reaction [evodiamine results in increased phosphorylation of MAPK1 protein] (PMID 19854188)
- the compound inhibits the reaction [Tetrachlorodibenzodioxin results in increased phosphorylation of and results in increased activity of MAPK1 protein] (PMID 10037446)
- the compound inhibits the reaction [Tetradecanoylphorbol Acetate results in increased phosphorylation of and results in increased activity of MAPK1 protein] (PMID 10037446)
- the compound inhibits the reaction [Tetradecanoylphorbol Acetate results in increased phosphorylation of MAPK1 protein] (PMID 14511371)
- the compound inhibits the reaction [evodiamine results in increased phosphorylation of MAPK3 protein] (PMID 19854188)
- the compound inhibits the reaction [[Lead co-treated with Lipopolysaccharides] results in increased phosphorylation of MAPK3 protein] (PMID 16581537)
- the compound inhibits the reaction [Tetrachlorodibenzodioxin results in increased phosphorylation of and results in increased activity of MAPK3 protein] (PMID 10037446)
- the compound inhibits the reaction [Tetradecanoylphorbol Acetate results in increased phosphorylation of and results in increased activity of MAPK3 protein] (PMID 10037446)
- the compound inhibits the reaction [Tetradecanoylphorbol Acetate results in increased phosphorylation of MAPK3 protein] (PMID 14511371)
- the compound inhibits the reaction [Ethanol results in increased activity of MPO protein] (PMID 24300194)
- the compound inhibits the reaction [perfluorooctane sulfonic acid results in increased degradation of NFKBIA protein] (PMID 34006824)
- the compound inhibits the reaction [Ethanol results in increased expression of RELA protein] (PMID 24300194)
- the compound inhibits the reaction [perfluorooctane sulfonic acid results in increased phosphorylation of RELA protein] (PMID 34006824)
- the compound inhibits the reaction [Ethanol results in increased expression of TNF protein] (PMID 24300194)
- the compound inhibits the reaction [lead acetate promotes the reaction [lipopolysaccharide, E coli O55-B5 results in increased expression of TNF protein]] (PMID 16581537)
- the compound inhibits the reaction [lead acetate results in increased expression of TNF protein] (PMID 15302094)
- the compound inhibits the reaction [lipopolysaccharide, Escherichia coli O111 B4 results in increased expression of TNF protein] (PMID 15302094)
- the compound inhibits the reaction [perfluorooctane sulfonic acid results in increased expression of TNF mRNA] (PMID 34006824)
- the compound inhibits the reaction [perfluorooctane sulfonic acid results in increased secretion of TNF protein] (PMID 34006824)
- the compound inhibits the reaction [TNF protein results in increased transport of Chlorides] (PMID 10783394)
- the compound inhibits the reaction [TNF protein results in increased transport of Potassium] (PMID 10783394)
- the compound inhibits the reaction [Tetradecanoylphorbol Acetate results in increased phosphorylation of TNNI3 protein] (PMID 12003851)
- the compound inhibits the reaction [Tetradecanoylphorbol Acetate results in increased phosphorylation of TNNT2 protein] (PMID 12003851)

Effects on cell and tissue processes:
- the compound inhibits the reaction [TNF protein results in increased chloride transmembrane transport], in Hepatocytes, Cell Line (PMID 10783394)
- the compound inhibits the reaction [Zinc results in increased positive regulation of cell death], in Microglia, Cells, Cultured (PMID 28322340)
- the compound results in increased positive regulation of cell death, in Mammary Glands, Animal, Cells, Cultured (PMID 25330770)
- the compound inhibits the reaction [Zinc results in increased positive regulation of cytosolic calcium ion concentration], in Microglia, Cells, Cultured (PMID 28322340)
- the compound inhibits the reaction [Zinc results in increased positive regulation of NAD+ ADP-ribosyltransferase activity], in Microglia, Cells, Cultured (PMID 28322340)
- the compound inhibits the reaction [TNF protein results in increased positive regulation of potassium ion transmembrane transport], in Hepatocytes, Cell Line (PMID 10783394)
- the compound inhibits the reaction [Zinc results in increased positive regulation of reactive oxygen species biosynthetic process], in Microglia, Cells, Cultured (PMID 28322340)

Compound: chelerythrine (MeSH C016299)
